TFB6 (SGD:S000005879)
Organism: Saccharomyces cerevisiae S288C
Type: Gene Ontology causal activity model

Annotated activities:
- TFB6 has no recorded biological process [GO_REF:0000015]
- TFB6 has no recorded molecular function [GO_REF:0000015]
Other statements:
- TFB6 (located in cytoplasm) [PMID 14562095]
- TFB6 (located in nucleus) [PMID 14562095]
- TFB6 (part of transcription factor TFIIH holo complex) [PMID 22411836]